CHCHD3
Type: protein
Organism: Homo sapiens
Identifier: Q9NX63
Protein name: MICOS complex subunit MIC19

Curated causal relations that act on it:
PRKACA (cAMP-dependent protein kinase catalytic subunit alpha) acts, with unknown effect, on CHCHD3 by phosphorylation at Thr11 (TTSTRRVtFEADENE).
  Evidence (PMID 17242405; in vitro): Identification of ChChd3 as a novel substrate of the cAMP-dependent protein kinase (PKA) using an analog-sensitive catalytic subunit. we used the recombinant GST-ChChd3 for an in vitro kinase assays to determine whether in vitro phosphorylation by PKA was direct. Fig. 6 demonstrates that PKA directly phosphorylates recombinant Chchd3 with a stoichiometry of 0.3 mol of phosphate incorporated per mol of ChChd3. Although three potential PKA phosphorylation sites exist in ChChd3, Thr10 represents the most likely site to be phosphorylated.